Schematic showing the detection and elimination mechanisms of M
Aggregation-Induced
Emission Luminogen: Role in Biopsy
for Precision Medicine. Yanhong Duo, et al. Chem Rev. 2024 Oct 23;124(20). PMC11503637, F72

(A) Schematic showing the detection and elimination mechanisms of M. tuberculosis by TPAPy-d-Ala. (B) Synthetic pathway for TPAPy-d-Ala. (C) M. tuberculosis detection in clinical samples with TPAPy-d-Ala. Adapted with permission from ref (731). Copyright 2022 Elsevier BV

Possible Homo sapiens genes, matched automatically to the figure's text: TNFSF14, MT1JP, NCAPG2, ARID3A, ARID1B
